Data on one enzyme class from the literature (BRENDA) (part 3 of 15)
Reaction: protein glutamine + alkylamine = protein N5-alkylglutamine + NH3

Kumazawa, Y.; Ohtsuka, T.; Ninomiya, D.; Seguro, K. Purification and calcium dependence of transglutaminases from sheep hair follicles (1997), Biosci. Biotechnol. Biochem., 61, 1086-1090.
Organisms: Ovis aries
Substrates and products: protein-bound gamma-glutamine + alkylamine -> protein N5-alkylglutamine + NH3 (crosslinking of Hammersten casein, crosslinking between Ac-IB and Bz-Gly-Lys)
Metals and ions: Ca2+ (requirement)
Inhibitors (-): iodoacetamide (1 mM, 89% inhibition of DEAE-absorbed transglutaminase); lysine (1 mM, 43% inhibition of DEAE-unabsorbed transglutaminase, 90% inhibition of DEAE-absorbed transglutaminase); monoiodoacetate (1 mM, 93% inhibition of DEAE-unabsorbed transglutaminase, 85% inhibition of DEAE-absorbed transglutaminase); N-ethylmaleimide (1 mM, complete inhibition of DEAE-unabsorbed transglutaminase, 93% inhibition of DEAE-absorbed transglutaminase)
Specific activity: 0.0052 µmol/min/mg (DEAE-unabsorbed transglutaminase); 0.092 µmol/min/mg (DEAE-absorbed transglutaminase)
Source tissue: hair follicle
Subunits: dimer (2 * 40000, DEAE-absorbed transglutaminase, SDS-PAGE); monomer (1 * 77000, DEAE-unabsorbed transglutaminase, SDS-PAGE)
Molecular weight: 40000 Da (2 * 40000, DEAE-absorbed transglutaminase, SDS-PAGE); 77000 Da (1 * 77000, DEAE-unabsorbed transglutaminase, SDS-PAGE); 80000 Da (DEAE-absorbed transglutaminase, gel filtration); 82000 Da (DEAE-unabsorbed transglutaminase, gel filtration)
pH optimum: 8.5-9
Temperature optimum: 60 °C
Purification: DEAE-unabsorbed transglutaminase, CM-Sepharose, heparin-Sepharose, Superdex 200, DEAE-absorbed transglutaminase, DEAE-Sephacel, heparin-Sepharose, hydroxyapatite, Superdex 200

Pasternack, R.; Laurent, H.P.; Ruth, T.; Kaiser, A.; Schon, N.; Fuchsbauer, H.L. A fluorescent substrate of transglutaminase for detection and characterization of glutamine acceptor compounds (1997), Anal. Biochem., 249, 54-60.
Organisms: Cavia porcellus, Streptomyces mobaraensis
Substrates and products: 1-N-(carbobenzoxy-L-glutaminylglycyl)-5-N-(5'-N',N'-dimethylamino-1'-naphthalenesulfonyl)diamidopentane + alpha-carbobenzoxy-lysine -> ? [Cavia porcellus]; 1-N-(carbobenzoxy-L-glutaminylglycyl)-5-N-(5'-N',N'-dimethylamino-1'-naphthalenesulfonyl)diamidopentane + alpha-carbobenzoxy-lysine -> ? (fluorescent substrate for detection and characterization of glutamine acceptor compounds) [Streptomyces mobaraensis]; 1-N-(carbobenzoxy-L-glutaminylglycyl)-5-N-(5'-N',N'-dimethylamino-1'-naphthalenesulfonyl)diamidopentane + alpha-S1-casein -> ? [Cavia porcellus]; 1-N-(carbobenzoxy-L-glutaminylglycyl)-5-N-(5'-N',N'-dimethylamino-1'-naphthalenesulfonyl)diamidopentane + alpha-S1-casein -> ? (fluorescent substrate for detection and characterization of glutamine acceptor compounds) [Streptomyces mobaraensis]; 1-N-(carbobenzoxy-L-glutaminylglycyl)-5-N-(5'-N',N'-dimethylamino-1'-naphthalenesulfonyl)diamidopentane + butylamine -> ? [Cavia porcellus]; 1-N-(carbobenzoxy-L-glutaminylglycyl)-5-N-(5'-N',N'-dimethylamino-1'-naphthalenesulfonyl)diamidopentane + butylamine -> ? (fluorescent substrate for detection and characterization of glutamine acceptor compounds) [Streptomyces mobaraensis]; 1-N-(carbobenzoxy-L-glutaminylglycyl)-5-N-(5'-N',N'-dimethylamino-1'-naphthalenesulfonyl)diamidopentane + ethylamine -> ? [Cavia porcellus]; 1-N-(carbobenzoxy-L-glutaminylglycyl)-5-N-(5'-N',N'-dimethylamino-1'-naphthalenesulfonyl)diamidopentane + ethylamine -> ? (fluorescent substrate for detection and characterization of glutamine acceptor compounds) [Streptomyces mobaraensis]; 1-N-(carbobenzoxy-L-glutaminylglycyl)-5-N-(5'-N',N'-dimethylamino-1'-naphthalenesulfonyl)diamidopentane + propylamine -> ? [Cavia porcellus]; 1-N-(carbobenzoxy-L-glutaminylglycyl)-5-N-(5'-N',N'-dimethylamino-1'-naphthalenesulfonyl)diamidopentane + propylamine -> ? (fluorescent substrate for detection and characterization of glutamine acceptor compounds) [Streptomyces mobaraensis]
kcat: 0.00035 s-1 for alpha-carbobenzoxy-lysine (1-N-(carbobenzoxy-L-glutaminylglycyl)-5-N-(5'-N'-N'-dimethylamino-1'naphthalenesulfonyl)diamidopentane as glutamine donor) [Streptomyces mobaraensis]; 0.0004 s-1 for Propylamine (1-N-(carbobenzoxy-L-glutaminylglycyl)-5-N-(5'-N',N'-dimethylamino-1'-naphthalenesulfonyl)diamidopentane as glutamine donor) [Streptomyces mobaraensis]; 0.00055 s-1 for ethylamine (1-N-(carbobenzoxy-L-glutaminylglycyl)-5-N-(5'-N',N'-dimethylamino-1'-naphthalenesulfonyl)diamidopentane as glutamine donor) [Streptomyces mobaraensis]; 0.00055 s-1 for Butylamine (1-N-(carbobenzoxy-L-glutaminylglycyl)-5-N-(5'-N',N'-dimethylamino-1'-naphthalenesulfonyl)diamidopentane as glutamine donor) [Streptomyces mobaraensis]
Purification: strong-acid ion-exchange column [Streptomyces mobaraensis]

Mottahedeh, J.; Marsh, R. Characterization of 101-kDa transglutaminase from Physarum polycephalum and identification of LAV1-2 as substrate (1998), J. Biol. Chem., 273, 29888-29895.
Organisms: Physarum polycephalum
Natural substrates and products: protein-bound gamma-glutamine + alkylamine -> protein N5-alkylglutamine + NH3 (plasmodia-specific 40000 Da protein LAV1-2 is the preferred in situ substrate)
Substrates and products: monodansylcadaverine + N,N-dimethylcasein -> ?
Metals and ions: Ca2+ (requirement); Ca2+ (half-maximal activity at 0.7 mM, maximal activity at about 2 mM)
Inhibitors (-): KCl (45% activity at 400 mM); Monodansylcadaverine (partial inhibition above 0.5 mM); N-ethylmaleimide (irreversible inhibition, inhibition increases with increasing Ca2+ concentrations, 50% inhibition at 1 mM Ca2+)
KM: 0.034 mM for Monodansylcadaverine
Specific activity: 8.8 µmol/min/mg (incorporation of monodansylcadaverine into N,N-dimethylcasein)
Subunits: monomer (1 * 96000, gel filtration in the presence of 1 mM Ca2+)
Molecular weight: 96000 Da (1 * 96000, gel filtration in the presence of 1 mM Ca2+); 101000 Da (gel filtration)
pH optimum: 7.5 (less than 50% of maximal activity at pH 5,5 and pH 9.5)
Storage: -70°C, 6 months, little loss in activity
Purification: streptomycin sulfate, DEAE-cellulose, phenyl-Sepharose

Kwak, S.J.; Kim, S.Y.; Kim, Y.S.; Song, K.Y.; Kim, I.G.; Park, S.C. Isolation and characterization of brain-specific transglutaminases from rat (1998), Exp. Mol. Med., 30, 177-185.
Organisms: Rattus norvegicus
Substrates and products: putrescine + N,N'-dimethylcasein -> ?
Metals and ions: Ca2+ (brain transglutaminase NI, maximal activity at 0.1 mM, transglutaminase NII, maximal activity at 0.01 mM, inhibition above)
KM: 0.17 mM for putrescine (brain transglutaminase NII); 0.28 mM for putrescine (brain transglutaminase NI)
Source tissue: brain (brain specific transglutaminases NI and NII)
Subunits: x * 45000, brain transglutaminase NI, SDS-PAGE; x * 29000, brain transglutaminse NII, SDS-PAGE
Molecular weight: 29000 Da (x * 29000, brain transglutaminse NII, SDS-PAGE); 45000 Da (x * 45000, brain transglutaminase NI, SDS-PAGE)
Stability: brain transglutaminases NI and NI, very unstable
Storage: brain transglutaminase NI, 4°C, 2 weeks, complete loss of activity
Purification: brain transglutaminases NI and NII, DEAE-Sephacel, CM-cellulose, Q-Sepharose, FPLC gel filtration

Murthy, S.N.P.; Velasco, P.T.; Lorand, L. Properties of purified lens transglutaminase and regulation of its transamidase/crosslinking activity by GTP (1998), Exp. Eye Res., 67, 273-281.
Organisms: Cavia porcellus, Homo sapiens, Oryctolagus cuniculus
Substrates and products: monodansylcadaverine + N,N-dimethylcasein -> ? [Oryctolagus cuniculus]; protein-bound gamma-glutamine + alkylamine -> protein N5-alkylglutamine + NH3 [Cavia porcellus, Homo sapiens]; protein-bound gamma-glutamine + alkylamine -> protein N5-alkylglutamine + NH3 (lens transglutaminase, crosslinking of beta-crystallin) [Oryctolagus cuniculus]
Metals and ions: Ca2+ (requirement) [Cavia porcellus, Homo sapiens, Oryctolagus cuniculus]
Activators (+): dithiothreitol [Cavia porcellus]; dithiothreitol (required for activity of lens transglutaminase) [Oryctolagus cuniculus]
Inhibitors (-): GTP [Cavia porcellus, Homo sapiens]; GTP (0.05 mM, 50% inhibition of lens transglutaminase, 0.5 mM, complete inhibition in the presence of 0.5 mM Ca2+, increasing the Ca2+ concentration to 3 mM reverses inhibition) [Oryctolagus cuniculus]
Source tissue: lens [Oryctolagus cuniculus]
Subunits: x * 78000, lens transglutaminase, SDS-PAGE [Oryctolagus cuniculus]
Molecular weight: 78000 Da (x * 78000, lens transglutaminase, SDS-PAGE) [Oryctolagus cuniculus]
Purification: lens transglutaminase, DE-52, affinity chromatography on 42000 Da thermolytic fragment of human plasma fibronectin [Oryctolagus cuniculus]

Madi, A.; Punyiczki, M.; di Rao, M.; Piacentini, M.; Fesus, L. Biochemical characterization and localization of transglutaminase in wild-type and cell-death mutants of the nematode Caenorhabditis elegans (1998), Eur. J. Biochem., 253, 583-590.
Organisms: Caenorhabditis elegans
Natural substrates and products: protein-bound gamma-glutamine + alkylamine -> protein N5-alkylglutamine + NH3 (transglutaminase is probably involved in cell death program)
Substrates and products: N-(5-aminopentyl)biotinamide + N,N'-dimethylcasein -> ?; protein-bound gamma-glutamine + alkylamine -> protein N5-alkylglutamine + NH3
Metals and ions: Ca2+ (maximal activity at 10 mM)
Inhibitors (-): EGTA (2.5 mM, 94% inhibition); GTP (weak inhibition in the millimolar range); HgCl2 (5 mM, 96% inhibition in the presence of 10 mM Ca2+); iodoacetamide (10 mM, 62% inhibition in the presence of 10 mM Ca2+); MgCl2 (5 mM, 88% inhibition, 30% inhibition in the presence of 10 mM Ca2+); NH4+ (5 mM, 36% inhibition); ZnCl2 (5 mM, 97.5% inhibition, 43% inhibition in the presence of 10 mM Ca2+)
Subunits: x * 61000 Da, SDS-PAGE, immunoblot
Molecular weight: 61000 Da (x * 61000 Da, SDS-PAGE, immunoblot)
pH optimum: 8

Zhang, J.; Guttmann, R.P.; Johnson, G.V.W. Tissue transglutaminase is an in situ substrate of calpain: regulation of activity (1998), J. Neurochem., 71, 240-247.
Organisms: Cavia porcellus, Homo sapiens
Inhibitors (-): rapid degradation of liver tissue transglutaminase in the presence of micro-calpain, GTP-gamma-S inhibits degradation [Cavia porcellus]
Source tissue: SH-SY5Y cell (neuroblastoma SH-SY5Y cells) [Homo sapiens]

Hitomi, K.; Yamagiwa, Y.; Ikura, K.; Yamanishi, K.; Maki, M. Characterization of human recombinant transglutaminase 1 purified from baculovirus-infected insect cells (2000), Biosci. Biotechnol. Biochem., 64, 2128-2137.
Organisms: Homo sapiens
Inhibitors (-): GTP (0.02-0.1 mM, inhibition of transglutaminases 2 and 3); transglutaminase 1, not inhibited by GTP; S-nitroso-N-acetylpenicillamine (NO-donor, 8-16 mM, almost complete inhibition of transglutaminases 1 and 3, weak inhibition of transglutaminase 3)
Localisation: membrane (transglutaminase 1, membrane-anchored)
Source tissue: skin (transglutaminase 1, required for the formation of a cornified envelope in stratified squamous epithelia)
Molecular weight: 90000 Da (recombinant transglutaminase 1, gel filtration)
Cloning: expression of transglutaminase 1 in Sf9 insect cells
Purification: recombinant transglutaminase 1, DEAE-Sephacel, heparin-Sepharose, gel filtration

Ohtsuka, T.; Sawa, A.; Kawabata, R.; Nio, N.; Motoki, M. Substrate specificities of microbial transglutaminase for primary amines (2000), J. Agric. Food Chem., 48, 6230-6233.
Organisms: Cavia porcellus, Streptomyces mobaraensis
Substrates and products: protein-bound gamma-glutamine + alkylamine -> protein N5-alkylglutamine + NH3 (aliphatic amine donors incorporated into benzyloxycarbonyl-L-Gln-Gly: hydroxylamine, methylamine, ethylamine, n-propylamine, n-butylamine, n-pentylamine, n-hexylamine, amino acids incorporated: L-lysine and D-lysine, amino acid esters incorporated: Gly, Ala, Val, and Met ethyl esters, Lys-analogs incorporated: L-ornithine, aliphatic amines with omega-carboxyl groups incorporated: 5-aminovaleric acid, epsilon-amino-n-caproic acid, 7-aminoheptanoic acid, omega-aminocaprylic acid, amines with functional groups incorporated: carbonyl, phosphate, sulfo groups and saccharides) [Cavia porcellus, Streptomyces mobaraensis]
Specific activity: 25 µmol/min/mg (formation of L-glutamic acid gamma-monohydroxamate) [Streptomyces mobaraensis]

Sato, H.; Yamada, N.; Shimba, N.; Takahara, Y. Unique substrate specificities of two adjacent glutamine residues in EAQQIVM for transglutaminase: identification and characterization of the reaction products by electrospray ionization tandem mass spectrometry (2000), Anal. Biochem., 281, 68-76.
Organisms: Cavia porcellus
Substrates and products: EAQQIVM + monodansylcadaverine -> ? (liver transglutaminase, peptide derived from the N-terminal sequence of fibronection, first modified residue is mainly Q3); protein-bound gamma-glutamine + alkylamine -> protein N5-alkylglutamine + NH3
Source tissue: liver

Nozawa, H.; Cho, S.Y.; Seki, N. Purification and characterization of transglutaminase from squid gill (2001), Fish. Sci., 67, 912-919.
Organisms: Loligo sp.
Metals and ions: Ca2+ (maximal activity at 10 mM Ca2+ in the presence of 700 mM NaCl)
Activators (+): NaCl (700 mM, 15fold activation)
Source tissue: gill
Subunits: x * 94000, SDS-PAGE
Molecular weight: 94000 Da (x * 94000, SDS-PAGE)
pH optimum: 8
Temperature optimum: 20 °C
pH stability: 7.5-9 (in the absence of Ca2+)
Thermal stability: 50 °C
Purification: Sephacryl S-300, hydroxyapatite

Nozawa, H.; Seki, N. Purification of transglutaminase from scallop striated adductor muscle and NaCl-induced inactivation (2001), Fish. Sci., 67, 493-499.
Organisms: Mizuhopecten yessoensis
Metals and ions: Ca2+
Inhibitors (-): Cu2+ strong inactivation; N-ethylmaleimide strong inactivation; NaCl 500 mM, 2 h at 20°C in the absence of substrate, 86% inhibition, reversible to some extent by dilution; p-chloromercuribenzoate strong inactivation; ZnCl2
Source tissue: muscle striated adductor muscle
Subunits: x * 95000, SDS-PAGE
Molecular weight: 95000 x * 95000, SDS-PAGE
Purification: tissue-type transglutaminase, DE-52 cellulose, Sephacryl S-300, Mono Q
Organism: scallop

Candi, E.; Oddi, S.; Terrinoni, A.; Paradisi, A.; Ranalli, M.; Finazzi-Agro, A.; Melino, G. Transglutaminase 5 cross-links loricrin, involucrin, and small proline-rich proteins in vitro (2001), J. Biol. Chem., 276, 35014-35023.
Organisms: Homo sapiens
Substrates and products: involucrin + N,N'-dimethyl-casein -> ?; loricrin + N,N'-dimethyl-casein -> ?; loricrin + N,N'-dimethylcasein -> ?; protein-bound gamma-glutamine + alkylamine -> protein N5-alkylglutamine + NH3 (substrates of recombinant full-length transglutaminase 5: loricrin, small proline rich proteins 1, 2 and 3, and involucrin); putrescine + N,N'-dimethylcasein -> ? (transglutaminase 5); small proline-rich protein 3 + N,N'-dimethyl-casein -> ?; small proline-rich protein 3 + N,N'-dimethylcasein -> ?; vimentin + 5-(biotinamido)pentylamine -> ? (transglutaminase 5)
KM: 0.0037 mM for involucrin (recombinant transglutaminase 5); 0.0044 mM for loricrin (recombinant transglutaminase 5); 0.0077 mM for small proline-rich protein 3 (recombinant transglutaminase 5)
kcat: 0.00233 s-1 for involucrin (recombinant transglutaminase 5); 0.0035 s-1 for loricrin (recombinant transglutaminase 5); 0.00433 s-1 for small proline-rich protein 3 (recombinant transglutaminase 5)
Source tissue: keratinocyte (transglutaminase 5)
Subunits: x * 84000, recombinant transglutaminase 5, immunoblot; autocatalytic crosslinking of transglutaminase 5, molecular mass approx. 200000 Da
Molecular weight: 84000 Da (x * 84000, recombinant transglutaminase 5, immunoblot)

Ruse, M.; Lambert, A.; Robinson, N.; Ryan, D.; Shon, K.J.; Eckert, R.L. S100A7, S100A10, and S100A11 are transglutaminase substrates (2001), Biochemistry, 40, 3167-3173.
Organisms: Homo sapiens
Substrates and products: biotinylated TVQQEL + calcium binding protein S100A7 -> ? (transglutaminase 2); protein-bound gamma-glutamine + alkylamine -> protein N5-alkylglutamine + NH3 (substrates of transglutaminase I and II: EF-hand-containing calcium binding proteins S100A11, S100A10 and S100A07)

Ikura, K.; Kokubu, T.; Natsuka, S.; Ichikawa, A.; Adachi, M.; Nishihara, K.; Yanagi, H.; Utsumi, S. Co-overexpression of folding modulators improves the solubility of the recombinant guinea pig liver transglutaminase expressed in Escherichia coli (2002), Prep. Biochem. Biotechnol., 32, 189-205.
Organisms: Cavia porcellus
Specific activity: catalytic properties of recombinant liver transglutaminase differ from tat of the native enzyme
Cloning: overexpression of liver transglutaminase in Escherichia coli, coexpression of Dank, DnaJ, GrpE or trigger factor increases solubility

Griffin, M.; Casadio, R.; Bergamini, C.M. Transglutaminases: Nature's biological glues (2002), Biochem. J., 368, 377-396.
Organisms: Homo sapiens, Mammalia, Rattus norvegicus
Substrates and products: protein-bound gamma-glutamine + alkylamine -> protein N5-alkylglutamine + NH3 [Homo sapiens, Rattus norvegicus]; protein-bound gamma-glutamine + alkylamine -> protein N5-alkylglutamine + NH3 (endogenous substrates: cellular proteins e.g. aldolase, glyceraldehyde-3-phosphate dehydrogenase, phosphorylase kinase, crystallins, gluthathione S-transferase, actin, myosin, troponin, beta-tubulin, tau, Rho A, histone, alpha-oxoglutarate dehydrogenase, cytochromes, erythrocyte band III, CD38, acetylcholine esterase, collagen, fibronectin, fibrinogen, vitronectin, osteopontin, nidogen, laminin, LTBP-1, osteonectin, osteocalcin, substance P, phospholipase A2, midkine, exogenous substrates: wheat gliadin, whey proteins, soy proteins, pea legumin, Candida albicans surface proteins, HIV envelope glycoproteins gp120 and gp41, HIV aspartyl proteinase, hepatitis C virus core protein) [Mammalia]

Wada, F.; Nakamura, A.; Masutani, T.; Ikura, K.; Maki, M.; Hitomi, K. Identification of mammalian-type transglutaminase in Physarum polycephalum. Evidence from the cDNA sequence and involvement of GTP in the regulation of transamidating activity (2002), Eur. J. Biochem., 269, 3451-3460.
Organisms: Physarum polycephalum
Metals and ions: Ca2+
Inhibitors (-): ATP (0.5 mM, approx. 60% inhibition of recombinant tranglutaminase); GTP (0.5 mM, almost complete inhibition of recombinant transglutaminase in the presence of 0.5 mM Ca2+, no inhibition in the presence of 2 mM Ca2+)
Cloning: expression in Escherichia coli

Ahvazi, B.; Kim, H.C.; Kee, S.H.; Nemes, Z.; Steinert, P.M. Three-dimensional structure of the human transglutaminase 3 enzyme: binding of calcium ions changes structure for activation (2002), EMBO J., 21, 2055-2067.
Organisms: Homo sapiens
Metals and ions: Ca2+ (transglutaminase 3 binds 3 Ca2+ ions, Er3+, Sm3+, Tb3+ and Lu3+ can substitute for Ca2+ to retain activity)
Crystal structure: hanging drop vapour diffusion, 15 mg/ml transglutaminase 3, 0.1 mM beta-octylglucoside in 0.1 ml of enzyme in 20 mM Tris-HCl, pH 8.0, 1 mM EDTA, 125 mM NaCl and 3 mM CaCl2, well solution containing 4-12% polyethylene glycol 6K, 100 mM bicine, pH 9.0, and 1% dioxane at 21°C, X-ray structure of zymogen and activated transglutaminase 3 at 2.2 and 2.1 A resolution
Cloning: expression of transglutaminase 3 in Sf9 cells

Villalonga, R.; Fernandez, M.; Fragoso, A.; Cao, R.; Di Pierro, P.; Mariniello, L.; Porta, R. Transglutaminase-catalyzed synthesis of trypsin-cyclodextrin conjugates: Kinetics and stability properties (2003), Biotechnol. Bioeng., 81, 732-737.
Organisms: Streptomyces sp.
Substrates and products: mono-6-amino-6-deoxy-alpha-cyclodextrin + bovine pancreatic trypsin -> ?; mono-6-amino-6-deoxy-beta-cyclodextrin + bovine pancreatic trypsin -> ?; mono-6-amino-6-deoxy-gamma-cyclodextrin + bovine pancreatic trypsin -> ?
Application: synthesis (selective introduction of aminated compounds into proteins)

Mariniello, L.; DiPierro, P.; Esposito, C.; Sorrentino, a.; Masi, P.; Porta, R. Preparation and mechanical properties of edible pectin-soy flour films obtained in the absence or presence of transglutaminase (2003), J. Biotechnol., 102, 191-198.
Organisms: Streptomyces sp.
Metals and ions: not activated by Ca2+
Application: synthesis (soy flour as a source of transglutaminase substrates to prepare hydrocolloid films together with pectin)

Roth, E.B.; Sjoberg, K.; Stenberg, P. Biochemical and immuno-pathological aspects of tissue transglutaminase in coeliac disease (2003), Autoimmunity, 36, 221-226.
Organisms: Cavia porcellus
Source tissue: liver
Stability: unstable when stored at -20°C, addition of EDTA-fortified human serum stabilizes
Application: medicine (enzyme is the major autoantigen in coeliac disease. Enzyme contains at least four major antigenic molecules. Human antibodies recognize enzyme but do not inhibit)

Jeitner, T.M.; Delikatny, E.J.; Ahlqvist, J.; Capper, H.; Cooper, A.J. Mechanism for the inhibition of transglutaminase 2 by cystamine (2005), Biochem. Pharmacol., 69, 961-970.
Organisms: Cavia porcellus
Substrates and products: dansylcadaverine + N,N-dimethylcasein -> ?; putrescine + N,N-dimethylcasein -> ?
Inhibitors (-): 2-Aminophenol; 2-Aminothiophenol; 3-Aminophenol; 3-aminothiophenol; 4-Aminophenol; 4-aminothiophenol; beta-mercaptoethanolamine (mechanism of inhibition, mercapto group significantly influences substrate behaviour); beta-selenoethanolamine; butanolamine; ethanolamine; not inhibitory: beta-mercaptoethanol; propanolamine
Ki: 0.147 mM for beta-mercaptoethanolamine (pH 8.0, 37°C); 0.16 mM for 2-Aminothiophenol (pH 8.0, 37°C); 0.16 mM for 3-aminothiophenol (pH 8.0, 37°C); 0.28 mM for butanolamine (pH 8.0, 37°C); 0.63 mM for 4-aminothiophenol (pH 8.0, 37°C); 1.04 mM for 2-Aminophenol (pH 8.0, 37°C); 1.09 mM for 4-Aminophenol (pH 8.0, 37°C); 1.91 mM for 3-Aminophenol (pH 8.0, 37°C); 2.05 mM for propanolamine (pH 8.0, 37°C); 2.2-9 mM for ethanolamine (pH 8.0, 37°C); 5.14 mM for beta-selenoethanolamine (pH 8.0, 37°C)
Source tissue: liver
Storage: commercial preparation of enzyme loses activity within hours of dissolution in various buffers at 0°C. Stabilization of enzyme by dissolving extract at 70 mU/min in 10 mM DTT and 1 mM diethylenetriaminepentaacetic acid, pH 7.0.

Case, A.; Stein, R.L. Kinetic analysis of the action of tissue transglutaminase on peptide and protein substrates (2003), Biochemistry, 42, 9466-9481.
Organisms: Cavia porcellus, Homo sapiens
Reaction and mechanism: protein glutamine + alkylamine = protein N5-alkylglutamine + NH3 (complex kinetic mechanism with substrate Z-Gln-Gly involving Gln hydrolysis, intramolecular transpeptidation, intermolecular transpeptidation, transamidation by added nucleophile) [Cavia porcellus, Homo sapiens]
Substrates and products: N-methyl-casein + dansylcadaverine -> ? [Cavia porcellus, Homo sapiens]; N-methyl-casein + O-methyl-Gly -> ? [Cavia porcellus, Homo sapiens]; Z-Gln-Gly + H2O -> ? [Cavia porcellus, Homo sapiens]; Z-Gln-Gly + O-methyl-Gly -> ? [Cavia porcellus, Homo sapiens]
KM: 0.0019 mM for Dansylcadaverine (pH 7.4, 30°C) [Cavia porcellus]; 0.0033 mM for N-methyl-casein (pH 7.4, 30°C) [Cavia porcellus]; 1.8 mM for Z-Gln-Gly (pH 7.4, 30°C) [Cavia porcellus]

de Barros Soares, L.H.; Assmann, F.; Zachia Ayub, M.A. Purification and properties of a transglutaminase produced by a Bacillus circulans strain isolated from the Amazon environment (2003), Biotechnol. Appl. Biochem., 37, 295-299.
Organisms: Niallia circulans
Metals and ions: not dependent on Ca2+
Subunits: x * 45000, SDS-PAGE
Molecular weight: 45000 Da (x * 45000, SDS-PAGE)
pH optimum: 7
Temperature optimum: 47 °C

Nozawa, H.; Mori, T.; Kimura, M.; Seki, N. Characterization of a transglutaminase from scallop hemocyte and identification of its intracellular substrates (2005), Comp. Biochem. Physiol. B, 140, 395-402.
Organisms: Patinopecten sp.
Natural substrates and products: hemocyte enzyme may be activated upon injury to stop the bleeding by crosslinking proteins
Substrates and products: monodansylcadaverine + succinylated casein -> ?
Metals and ions: Ca2+ (dependence on, fully activated at 20 mM); KCl (about 8fold activation, maximum activation at 0.6-0.8 M); LiCl (about 6fold activation, maximum activation at 0.6-0.8 M); NaCl (about 10fold activation, maximum activation at 0.6-0.8 M)
Inhibitors (-): EDTA (1 mM, stable in absence of NaCl, inactivation in presence of NaCl)
KM: 0.01 mM for Monodansylcadaverine (pH 7.5, 10°C, muscle enzyme); 0.013 mM for Monodansylcadaverine (pH 7.5, 10°C, hemocyte enzyme); 1.16 mM for succinylated casein (pH 7.5, 10°C, hemocyte enzyme); 1.27 mM for succinylated casein (pH 7.5, 10°C, muscle enzyme)
Source tissue: hemocyte; muscle
Temperature optimum: 1 °C (43% of maximum activity, hemocyte enzyme); 5 °C (60% of maximum activity, hemocyte enzyme); 15 °C (hemocyte enzyme)
Temperature range: 35-40 °C (muscle enzyme)

Huang, C.C.; Sritunyalucksana, K.; Soderhall, K.; Song, Y.L. Molecular cloning and characterization of tiger shrimp (Penaeus monodon) transglutaminase (2004), Dev. Comp. Immunol., 28, 279-294.
Organisms: Penaeus monodon
Inhibitors (-): EDTA (10 mM, no residual activity)
Source tissue: heart; hemocyte; hepatopancreas (most abundant)
Post-translational modification: contains 4 potential N-glycosylation sites, neither typical hydrophobic leader sequence nor a transmembrane domain can be identified from gene sequence
Subunits: x * 84713, deduced from gene sequence
Molecular weight: 84713 Da (x * 84713, deduced from gene sequence)
pI: 5.56 (calculated)

Jeon, J.H.; Lee, H.J.; Jang, G.Y.; Kim, C.W.; Shim, D.M.; Cho, S.Y.; Yeo, E.J.; Park, S.C.; Kim, I.G. Different inhibition characteristics of intracellular transglutaminase activity by cystamine and cysteamine (2004), Exp. Mol. Med., 36, 576-581.
Organisms: Homo sapiens
Activators (+): dithiothreitol (3.8fold increase in activity at 10 mM); glutathione (reduced, 2.7fold increase in activity at 5 mM)
Inhibitors (-): cystamine (50% inhibition at 0.022 mM); cysteamine (50% inhibition at 0.178 mM); inhibitory activity in decreasing order: cystamine, spermidine, spermine, putrescine, cysteamine; putrescine; spermidine; spermine

D'Argenio, G.; Calvani, M.; Della Valle, N.; Cosenza, V.; Di Matteo, G.; Giorgio, P.; Margarucci, S.; Petillo, O.; Jori, F.P.; Galderisi, U.; Peluso, G. Differential expression of multiple transglutaminases in human colon: Impaired keratinocyte transglutaminase expression in ulcerative colitis (2005), Gut, 54, 496-502.
Organisms: Homo sapiens
Source tissue: colon
Application: medicine (enzyme activity is significantly lower in the plasma of patients with active ulcerative colitis than in those with inactive ulcerative colitis and controls. In the damaged colon, enzyme is needed in response to chronic injury)

Wu, Y.W.; Lai, W.F.; Tsai, Y.H. Characterization of purified rat testicular transglutaminase and age-dependent changes of the enzyme activities (2005), Int. J. Biochem. Cell Biol., 37, 386-396.
Organisms: Rattus norvegicus
Natural substrates and products: enzyme is related with the first wave of spermatogenesis
Substrates and products: putrescine + N,N'-dimethylcasein -> ?
Metals and ions: Ca2+ (optimal at 5-10 mM, inhibitory above 10 mM); Mg2+ (required for GTPase activity, but not for GPT binding)
Inhibitors (-): ATP (2 mM, 27% inhibition); Ca2+ (above 10 mM); cadaverine (2 mM, 70% inhibition); cystamine (2 mM, 58% inhibition); EGTA (5 mM, 100% inhibition); GTP (2 mM, 80% inhibition); Monodansylcadaverine (2 mM, 97% inhibition); NaCl (500 mM, 58% inhibition); putrescine (2 mM, 75% inhibition); spermidine (2 mM, 70% inhibition); spermine (2 mM, 68% inhibition)
KM: 0.017 mM for N,N-dimethylcasein (pH 9.0, 37°C); 0.035 mM for putrescine (pH 9.0, 37°C)
Source tissue: testis
Subunits: x * 78000, SDS-PAGE
Molecular weight: 78000 Da (x * 78000, SDS-PAGE)

Sorrentino, A.; Schillberg, S.; Fischer, R.; Rao, R.; Porta, R.; Mariniello, L. Recombinant human tissue transglutaminase produced into tobacco suspension cell cultures is active and recognizes autoantibodies in the serum of celiac patients (2005), Int. J. Biochem. Cell Biol., 37, 842-851.
Organisms: Homo sapiens
Substrates and products: spermidine + N,N-dimethylcasein -> ?
Specific activity: 8.7 µmol/min/mg (pH 8.1, 37°C, enzyme enzyme expressed in apoplast); 91.7 µmol/min/mg (pH 8.1, 37°C, enzyme expressed in chloroplast)
Localisation: expressed in apoplast and chloroplast
Subunits: x * 77000, SDS-PAGE
Molecular weight: 77000 Da (x * 77000, SDS-PAGE)
Application: medicine (plant produced enzyme recognizes autoantibodies in the serum of coeliac patients, use in diagnosis of coeliac disease)

Autio, K.; Kruus, K.; Knaapila, A.; Gerber, N.; Flander, L.; Buchert, J. Kinetics of transglutaminase-induced cross-linking of wheat proteins in dough (2005), J. Agric. Food Chem., 53, 1039-1045.
Organisms: Streptomyces mobaraensis
Application: biotechnology (after fermentation in presence of enzyme, wheat dough has higher resistance to stretching and lower extensibility than control, dough contains more of the smallest and less large air bubbles. Enzyme improves formation of protein network in bread baked from normal or organic flour but at higher dosage causes uneven ditribution)

Wada, F.; Ogawa, A.; Hanai, Y.; Nakamura, A.; Maki, M.; Hitomi, K. Analyses of expression and localization of two mammalian-type transglutaminases in Physarum polycephalum, an acellular slime mold (2004), J. Biochem., 136, 665-672.
Organisms: Physarum polycephalum
Localisation: cytoplasm (of microplasmodia, isoform PtTGA); plasma membrane (of macroplasmodia, isoform PtTGA)
Source tissue: macroplasmodium (both isoforms); microplasmodium (both isoforms)
Cloning: isoform PtTGB

Ahvazi, B.; Boeshans, K.M.; Idler, W.; Baxa, U.; Steinert, P.M. Roles of calcium ions in the activation and activity of the transglutaminase 3 enzyme (2003), J. Biol. Chem., 278, 23834-23841.
Organisms: Homo sapiens
Reaction and mechanism: protein glutamine + alkylamine = protein N5-alkylglutamine + NH3 (mechanism, Ca2+ binding in both sites two and three cooperate in opening a channel through the enzyme)
Crystal structure: in presence of Ca2+ and/or Mg2+

Shin, D.M.; Jeon, J.H.; Kim, C.W.; Cho, S.Y.; Kwon, J.C.; Lee, H.J.; Choi, K.H.; Park, S.C.; Kim, I.G. Cell Type-specific activation of intracellular transglutaminase 2 by oxidative stress or ultraviolet irradiation: implications of transglutaminase 2 in age-related cataractogenesis (2004), J. Biol. Chem., 279, 15032-15039.
Organisms: Homo sapiens
Natural substrates and products: enzyme may be involved in cataractogenesis
Substrates and products: alphaB-crystallin + ? -> ? (product: formation of water-insoluble dimers or polymers); betaB2-crystallin + ? -> ? (product: formation of water-insoluble dimers or polymers); vimentin + ? -> ? (product: formation of water-insoluble dimers or polymers)
Source tissue: A-549 cell (lung cancer cell line); HLE B-3 cell (lens epithelial cell line); K-562 cell (leukemia cell line); MCF-7 cell (breast cancer cell line)
Application: medicine (involvement of enzyme in age-related cataractogenesis)

Zanetti, L.; Ristoratore, F.; Bertoni, A.; Cariello, L. Characterization of sea urchin transglutaminase, a protein regulated by guanine/adenine nucleotides (2004), J. Biol. Chem., 279, 49289-49297.
Organisms: Paracentrotus lividus
Substrates and products: GTP + H2O -> GDP + phosphate; putrescine + N,N-dimethylcasein -> ?
Metals and ions: Ca2+ (absolute dependence on Ca2+, 50% of activity with 1 mM, 100% activity with 4 mM)
Inhibitors (-): GTP-gamma-S (1 mM, 60% inhibition of transglutaminase activity in presence of 0.5 mM Ca2+, 0.1 mM, 50% inhibition of GTPase activity)
KM: 0.01 mM for GTP (pH 7.5, 37°C)
Source tissue: blastula
Variants: C324A (no enzymic activity)

Enzyme: EC 2.3.2.13: protein-glutamine gamma-glutamyltransferase.
Kumazawa 1997, Protein: Merino sheep
Griffin 2002, Protein: TGM2 (P21980) [Homo sapiens]; 8 distinct transglutaminase isoenzymes have been identified on the genomic level, 6 have been isolated and characterized: factor XIII, type 1 or keratinocyte transglutaminase, type 2 or tissue transglutaminase, type 3 or epidermal transglutaminase, type 4 or prostate transglutaminase and type 5 transglutaminase [Mammalia]
Ahvazi 2002, Protein: TGM3 (Q08188)
Jeitner 2005, Protein: commercial preparation
Nozawa 2005, Protein: isozymes from hemocyte and muscle
Jeon 2004, Protein: expression in baculovirus system
Sorrentino 2005, Protein: expression in Nicotiana tabacum cultured cells
Autio 2005, Protein: commercial product
Wada 2004, Protein: isoforms PtTGA, PtTGB
Wada 2004, Names used: tGA; TGB
Ahvazi 2003, Protein: TGM3 (Q08188) (expression in baculovirus sytem)
Shin 2004, Protein: enzyme activity is elevated after oxidative stress or UV irradiation. Intrinsic activity or activation of enzyme is cell-type specific and does not correlate with enzyme expression level
Zanetti 2004, Protein: Q8T316 (; enzyme has GTPase and ATPase activity)